Lipoprotein biosynthesis (N-acyl transfer) in Treponema denticola (strain ATCC 35405 / DSM 14222 / CIP 103919 / JCM 8153 / KCTC 15104)

Class: Protein modification

Member: Apolipoprotein N-acyltransferase 1, gene lnt1 (TDE_1708), UniProt P61037, EC 2.3.1.269
  N-terminal S-1,2-diacyl-sn-glyceryl-L-cysteinyl-[lipoprotein] + a glycerophospholipid = N-acyl-S-1,2-diacyl-sn-glyceryl-L-cysteinyl-[lipoprotein] + a 2-acyl-sn-glycero-3-phospholipid + H(+) [RHEA:48228]
  Location: Cell inner membrane; Multi-pass membrane protein
  Evidence for the pathway: by sequence model
Member: Apolipoprotein N-acyltransferase 2, gene lnt2 (TDE_2299), UniProt P61038, EC 2.3.1.269
  N-terminal S-1,2-diacyl-sn-glyceryl-L-cysteinyl-[lipoprotein] + a glycerophospholipid = N-acyl-S-1,2-diacyl-sn-glyceryl-L-cysteinyl-[lipoprotein] + a 2-acyl-sn-glycero-3-phospholipid + H(+) [RHEA:48228]
  Location: Cell inner membrane; Multi-pass membrane protein
  Function: Catalyzes the phospholipid dependent N-acylation of the N-terminal cysteine of apolipoprotein, the last step in lipoprotein maturation.
  Evidence for the pathway: by sequence model
